Organism: Salmonella paratyphi A (strain AKU_12601)

Sub-pathway: D-glyceraldehyde 3-phosphate and glycerone phosphate from D-tagatose 6-phosphate
Step 2 of 2: D-tagatose-1,6-bisphosphate aldolase subunit GatY, gene gatY (SSPA2914), UniProt B5BGG5, EC 4.1.2.40
  D-tagatofuranose 1,6-bisphosphate = D-glyceraldehyde 3-phosphate + dihydroxyacetone phosphate [RHEA:22948]
  Cofactors: Zn(2+)
  Evidence for the pathway: by sequence model
Step 2 of 2: D-tagatose-1,6-bisphosphate aldolase subunit GatZ, gene gatZ (SSPA2918), UniProt B5BGG9
  Function: Component of the tagatose-1,6-bisphosphate aldolase GatYZ that is required for full activity and stability of the Y subunit. Could have a chaperone-like function for the proper and stable folding of GatY. When expressed alone, GatZ does not show any aldolase activity. Is involved in the catabolism of galactitol.
  Evidence for the pathway: by sequence model

Pathway: D-tagatose 6-phosphate degradation (carbohydrate metabolism) in Salmonella paratyphi A (strain AKU_12601).
